D-allose transport system ATP-binding protein
KEGG ortholog K10551
Symbol: alsA
EC: 7.5.2.8

Pathways:
  ABC transporters (map02010)

Functional classification:
  KEGG Orthology (KO) > Brite Hierarchies > Protein families: signaling and cellular processes > Transporters
  Enzymes > 7. Translocases > 7.5  Catalysing the translocation of carbohydrates and their derivatives > 7.5.2  Linked to the hydrolysis of a nucleoside triphosphate > 7.5.2.8  ABC-type D-allose transporter
  Transporters > ABC transporters, prokaryotic type > Saccharide, polyol, and lipid transporters > D-Allose transporter

Genes in model organisms:
  Escherichia coli K-12 MG1655: alsA

Cross-references:
  COG: COG1129
  GO: 0015615
  TC: 3.A.1.2.6

References:
  Kim C et al. The D-allose operon of Escherichia coli K-12. J Bacteriol 179:7631-7 (1997) PMID:9401019
